Reaction: N-amidino-L-methionine + L-ornithine = L-methionine + L-arginine
Mass and charge balanced.
Compounds:
- N-amidino-L-methionine (MNXM1411984; chebi:232121), C6H13N3O2S, charge 0, SMILES CSCC[C@H](NC(N)=[NH2+])C(=O)[O-]
- L-ornithine (MNXM741175; chebi:46911), C5H13N2O2, charge 1, SMILES [NH3+]CCC[C@H]([NH3+])C(=O)[O-]
- L-methionine (MNXM738804; chebi:57844), C5H11NO2S, charge 0, SMILES CSCC[C@H]([NH3+])C(=O)[O-]
- L-arginine (MNXM739527; chebi:32682), C6H15N4O2, charge 1, SMILES NC(=[NH2+])NCCC[C@H]([NH3+])C(=O)[O-]

The same reaction in each source database:
- Rhea: L-arginine + L-methionine = N-amidino-L-methionine + L-ornithine

Names: valine amidinotransferase
EC numbers: 2.1.4.4 (valine amidinotransferase)
Source identifiers: Rhea 82235
MetaNetX MNXR203530
